S-(1,2-dichlorovinyl)cysteine (part 15 of 20)
Homo sapiens, Comparative Toxicogenomics Database, MeSH C039961

- [S-(1,2-dichlorovinyl)cysteine co-treated with Lipopolysaccharides] results in increased expression of PRDM7 mRNA (PMID 35811015)
- S-(1,2-dichlorovinyl)cysteine inhibits the reaction [Colforsin results in increased expression of PRDX2 mRNA] (PMID 36336211)
- [S-(1,2-dichlorovinyl)cysteine co-treated with Lipopolysaccharides] results in increased expression of PRECSIT mRNA (PMID 35811015)
- [S-(1,2-dichlorovinyl)cysteine co-treated with Lipopolysaccharides] results in decreased expression of PRICKLE1 mRNA (PMID 35811015)
- [S-(1,2-dichlorovinyl)cysteine affects the susceptibility to Lipopolysaccharides] which results in increased expression of PRICKLE2 mRNA (PMID 35811015)
- [S-(1,2-dichlorovinyl)cysteine co-treated with Lipopolysaccharides] results in decreased expression of PRICKLE2 mRNA (PMID 35811015)
- [S-(1,2-dichlorovinyl)cysteine affects the susceptibility to Lipopolysaccharides] which results in increased expression of PRIM1 mRNA (PMID 35811015)
- [S-(1,2-dichlorovinyl)cysteine co-treated with Lipopolysaccharides] results in increased expression of PRKACB-DT mRNA (PMID 35811015)
- [S-(1,2-dichlorovinyl)cysteine affects the susceptibility to Lipopolysaccharides] which results in increased expression of PRKY mRNA (PMID 35811015)
- [S-(1,2-dichlorovinyl)cysteine affects the susceptibility to Lipopolysaccharides] which results in increased expression of PROC mRNA (PMID 35811015)
- [S-(1,2-dichlorovinyl)cysteine affects the susceptibility to Lipopolysaccharides] which results in increased expression of PROKR2 mRNA (PMID 35811015)
- [S-(1,2-dichlorovinyl)cysteine co-treated with Lipopolysaccharides] results in increased expression of PRPS1L1 mRNA (PMID 35811015)
- [S-(1,2-dichlorovinyl)cysteine affects the susceptibility to Lipopolysaccharides] which results in increased expression of PRR12 mRNA (PMID 35811015)
- [S-(1,2-dichlorovinyl)cysteine co-treated with Lipopolysaccharides] results in decreased expression of PRR12 mRNA (PMID 35811015)
- S-(1,2-dichlorovinyl)cysteine inhibits the reaction [Lipopolysaccharides results in increased expression of PRR18 mRNA] (PMID 35811015)
- [S-(1,2-dichlorovinyl)cysteine affects the susceptibility to Lipopolysaccharides] which results in increased expression of PRR20G mRNA (PMID 35811015)
- [S-(1,2-dichlorovinyl)cysteine co-treated with Lipopolysaccharides] results in increased expression of PRR20G mRNA (PMID 35811015)
- [S-(1,2-dichlorovinyl)cysteine affects the susceptibility to Lipopolysaccharides] which results in increased expression of PRR34 mRNA (PMID 35811015)
- [S-(1,2-dichlorovinyl)cysteine affects the susceptibility to Lipopolysaccharides] which results in increased expression of PRR5L mRNA (PMID 35811015)
- [S-(1,2-dichlorovinyl)cysteine co-treated with Lipopolysaccharides] results in decreased expression of PRR5L mRNA (PMID 35811015)
- [S-(1,2-dichlorovinyl)cysteine affects the susceptibility to Lipopolysaccharides] which results in increased expression of PRR7 mRNA (PMID 35811015)
- [S-(1,2-dichlorovinyl)cysteine co-treated with Lipopolysaccharides] results in decreased expression of PRR7 mRNA (PMID 35811015)
- [S-(1,2-dichlorovinyl)cysteine affects the susceptibility to Lipopolysaccharides] which results in increased expression of PRRX1 mRNA (PMID 35811015)
- [S-(1,2-dichlorovinyl)cysteine co-treated with Lipopolysaccharides] results in increased expression of PRRX1 mRNA (PMID 35811015)
- [S-(1,2-dichlorovinyl)cysteine co-treated with Lipopolysaccharides] results in increased expression of PRSS35 mRNA (PMID 35811015)
- [S-(1,2-dichlorovinyl)cysteine co-treated with Lipopolysaccharides] results in decreased expression of PRUNE2 mRNA (PMID 35811015)
- [S-(1,2-dichlorovinyl)cysteine co-treated with Lipopolysaccharides] results in decreased expression of PRX mRNA (PMID 35811015)
- [S-(1,2-dichlorovinyl)cysteine affects the susceptibility to Lipopolysaccharides] which results in increased expression of PSAT1P1 mRNA (PMID 35811015)
- [S-(1,2-dichlorovinyl)cysteine co-treated with Lipopolysaccharides] results in increased expression of PSAT1P1 mRNA (PMID 35811015)
- [S-(1,2-dichlorovinyl)cysteine affects the susceptibility to Lipopolysaccharides] which results in increased expression of PSCA mRNA (PMID 35811015)
- [S-(1,2-dichlorovinyl)cysteine co-treated with Lipopolysaccharides] results in decreased expression of PSEN2 mRNA (PMID 35811015)
- [S-(1,2-dichlorovinyl)cysteine affects the susceptibility to Lipopolysaccharides] which results in increased expression of PSMB11 mRNA (PMID 35811015)
- [S-(1,2-dichlorovinyl)cysteine co-treated with Lipopolysaccharides] results in increased expression of PSMB11 mRNA (PMID 35811015)
- [S-(1,2-dichlorovinyl)cysteine affects the susceptibility to Lipopolysaccharides] which results in increased expression of PSRC1 mRNA (PMID 35811015)
- [S-(1,2-dichlorovinyl)cysteine co-treated with Lipopolysaccharides] results in decreased expression of PSRC1 mRNA (PMID 35811015)
- [S-(1,2-dichlorovinyl)cysteine affects the susceptibility to Lipopolysaccharides] which results in increased expression of PSTPIP1 mRNA (PMID 35811015)
- [S-(1,2-dichlorovinyl)cysteine co-treated with Lipopolysaccharides] results in decreased expression of PSTPIP1 mRNA (PMID 35811015)
- S-(1,2-dichlorovinyl)cysteine inhibits the reaction [Lipopolysaccharides results in increased expression of PSTPIP2 mRNA] (PMID 35811015)
- [S-(1,2-dichlorovinyl)cysteine co-treated with Lipopolysaccharides] results in increased expression of PTAFR mRNA (PMID 35811015)
- [S-(1,2-dichlorovinyl)cysteine co-treated with Lipopolysaccharides] results in decreased expression of PTCH1 mRNA (PMID 35811015)
- [S-(1,2-dichlorovinyl)cysteine affects the susceptibility to Lipopolysaccharides] which results in increased expression of PTCHD3P2 mRNA (PMID 35811015)
- [S-(1,2-dichlorovinyl)cysteine affects the susceptibility to Lipopolysaccharides] which results in increased expression of PTCHD3P3 mRNA (PMID 35811015)
- [S-(1,2-dichlorovinyl)cysteine co-treated with Lipopolysaccharides] results in decreased expression of PTCHD3P3 mRNA (PMID 35811015)
- S-(1,2-dichlorovinyl)cysteine inhibits the reaction [Lipopolysaccharides results in increased expression of PTGER2 mRNA] (PMID 35811015)
- [S-(1,2-dichlorovinyl)cysteine affects the susceptibility to Lipopolysaccharides] which results in increased expression of PTGER4 mRNA (PMID 35811015)
- [S-(1,2-dichlorovinyl)cysteine co-treated with Lipopolysaccharides] results in increased expression of PTGER4 mRNA (PMID 35811015)
- S-(1,2-dichlorovinyl)cysteine inhibits the reaction [Lipopolysaccharides results in increased expression of PTGES3P1 mRNA] (PMID 35811015)
- S-(1,2-dichlorovinyl)cysteine inhibits the reaction [Lipopolysaccharides results in increased expression of PTGFR mRNA] (PMID 35811015)
- [S-(1,2-dichlorovinyl)cysteine co-treated with Lipopolysaccharides] results in decreased expression of PTGFRN mRNA (PMID 35811015)
- S-(1,2-dichlorovinyl)cysteine inhibits the reaction [Lipopolysaccharides results in increased expression of PTGIR mRNA] (PMID 35811015)
- [S-(1,2-dichlorovinyl)cysteine co-treated with Lipopolysaccharides] results in increased expression of PTGS2 mRNA (PMID 35811015)
- S-(1,2-dichlorovinyl)cysteine inhibits the reaction [Lipopolysaccharides results in increased expression of PTGS2 mRNA] (PMID 35811015)
- [S-(1,2-dichlorovinyl)cysteine co-treated with Lipopolysaccharides] results in decreased expression of PTK7 mRNA (PMID 35811015)
- [S-(1,2-dichlorovinyl)cysteine co-treated with Lipopolysaccharides] results in decreased expression of PTP4A3 mRNA (PMID 35811015)
- [S-(1,2-dichlorovinyl)cysteine co-treated with Lipopolysaccharides] results in decreased expression of PTPN13 mRNA (PMID 35811015)
- [S-(1,2-dichlorovinyl)cysteine affects the susceptibility to Lipopolysaccharides] which results in increased expression of PTPN14 mRNA (PMID 35811015)
- [S-(1,2-dichlorovinyl)cysteine co-treated with Lipopolysaccharides] results in decreased expression of PTPN14 mRNA (PMID 35811015)
- [S-(1,2-dichlorovinyl)cysteine affects the susceptibility to Lipopolysaccharides] which results in increased expression of PTPN22 mRNA (PMID 35811015)
- [S-(1,2-dichlorovinyl)cysteine co-treated with Lipopolysaccharides] results in decreased expression of PTPN22 mRNA (PMID 35811015)
- [S-(1,2-dichlorovinyl)cysteine affects the susceptibility to Lipopolysaccharides] which results in increased expression of PTPRK mRNA (PMID 35811015)
- [S-(1,2-dichlorovinyl)cysteine affects the susceptibility to Lipopolysaccharides] which results in increased expression of PTPRO mRNA (PMID 35811015)
- [S-(1,2-dichlorovinyl)cysteine co-treated with Lipopolysaccharides] results in decreased expression of PTPRO mRNA (PMID 35811015)
- [S-(1,2-dichlorovinyl)cysteine affects the susceptibility to Lipopolysaccharides] which results in increased expression of PTX3 mRNA (PMID 35811015)
- [S-(1,2-dichlorovinyl)cysteine co-treated with Lipopolysaccharides] results in increased expression of PTX3 mRNA (PMID 35811015)
- [S-(1,2-dichlorovinyl)cysteine affects the susceptibility to Lipopolysaccharides] which results in increased expression of PVR mRNA (PMID 35811015)
- [S-(1,2-dichlorovinyl)cysteine co-treated with Lipopolysaccharides] results in decreased expression of PWWP3A mRNA (PMID 35811015)
- [S-(1,2-dichlorovinyl)cysteine affects the susceptibility to Lipopolysaccharides] which results in increased expression of PXDC1 mRNA (PMID 35811015)
- [S-(1,2-dichlorovinyl)cysteine affects the susceptibility to Lipopolysaccharides] which results in increased expression of PXMP4 mRNA (PMID 35811015)
- [S-(1,2-dichlorovinyl)cysteine affects the susceptibility to Lipopolysaccharides] which results in increased expression of PXYLP1 mRNA (PMID 35811015)
- [S-(1,2-dichlorovinyl)cysteine affects the susceptibility to Lipopolysaccharides] which results in increased expression of PYCARD mRNA (PMID 35811015)
- [S-(1,2-dichlorovinyl)cysteine co-treated with Lipopolysaccharides] results in decreased expression of PYCARD mRNA (PMID 35811015)
- [S-(1,2-dichlorovinyl)cysteine affects the susceptibility to Lipopolysaccharides] which results in increased expression of PYCARD-AS1 mRNA (PMID 35811015)
- [S-(1,2-dichlorovinyl)cysteine affects the susceptibility to Lipopolysaccharides] which results in increased expression of PYHIN1 mRNA (PMID 35811015)
- [S-(1,2-dichlorovinyl)cysteine co-treated with Lipopolysaccharides] results in decreased expression of PYROXD2 mRNA (PMID 35811015)
- [S-(1,2-dichlorovinyl)cysteine affects the susceptibility to Lipopolysaccharides] which results in increased expression of QRFP mRNA (PMID 35811015)
- [S-(1,2-dichlorovinyl)cysteine affects the susceptibility to Lipopolysaccharides] which results in increased expression of RAB11FIP4 mRNA (PMID 35811015)
- [S-(1,2-dichlorovinyl)cysteine co-treated with Lipopolysaccharides] results in decreased expression of RAB11FIP4 mRNA (PMID 35811015)
- [S-(1,2-dichlorovinyl)cysteine co-treated with Lipopolysaccharides] results in decreased expression of RAB11FIP5 mRNA (PMID 35811015)
- [S-(1,2-dichlorovinyl)cysteine affects the susceptibility to Lipopolysaccharides] which results in increased expression of RAB33A mRNA (PMID 35811015)
- [S-(1,2-dichlorovinyl)cysteine co-treated with Lipopolysaccharides] results in decreased expression of RAB37 mRNA (PMID 35811015)
- [S-(1,2-dichlorovinyl)cysteine affects the susceptibility to Lipopolysaccharides] which results in increased expression of RAB3C mRNA (PMID 35811015)
- [S-(1,2-dichlorovinyl)cysteine co-treated with Lipopolysaccharides] results in increased expression of RAB3C mRNA (PMID 35811015)
- [S-(1,2-dichlorovinyl)cysteine affects the susceptibility to Lipopolysaccharides] which results in increased expression of RAB3D mRNA (PMID 35811015)
- [S-(1,2-dichlorovinyl)cysteine co-treated with Lipopolysaccharides] results in decreased expression of RAB3D mRNA (PMID 35811015)
- [S-(1,2-dichlorovinyl)cysteine co-treated with Lipopolysaccharides] results in decreased expression of RAB3IL1 mRNA (PMID 35811015)
- [S-(1,2-dichlorovinyl)cysteine affects the susceptibility to Lipopolysaccharides] which results in increased expression of RAB42 mRNA (PMID 35811015)
- [S-(1,2-dichlorovinyl)cysteine co-treated with Lipopolysaccharides] results in decreased expression of RADIL mRNA (PMID 35811015)
- [S-(1,2-dichlorovinyl)cysteine affects the susceptibility to Lipopolysaccharides] which results in increased expression of RADX mRNA (PMID 35811015)
- [S-(1,2-dichlorovinyl)cysteine co-treated with Lipopolysaccharides] results in decreased expression of RADX mRNA (PMID 35811015)
- [S-(1,2-dichlorovinyl)cysteine affects the susceptibility to Lipopolysaccharides] which results in increased expression of RANBP3L mRNA (PMID 35811015)
- S-(1,2-dichlorovinyl)cysteine inhibits the reaction [Lipopolysaccharides results in decreased expression of RANP4 mRNA] (PMID 35811015)
- [S-(1,2-dichlorovinyl)cysteine affects the susceptibility to Lipopolysaccharides] which results in increased expression of RAP2C mRNA (PMID 35811015)
- S-(1,2-dichlorovinyl)cysteine inhibits the reaction [Lipopolysaccharides results in increased expression of RAP2CP1 mRNA] (PMID 35811015)
- [S-(1,2-dichlorovinyl)cysteine affects the susceptibility to Lipopolysaccharides] which results in increased expression of RARA-AS1 mRNA (PMID 35811015)
- [S-(1,2-dichlorovinyl)cysteine co-treated with Lipopolysaccharides] results in increased expression of RARA-AS1 mRNA (PMID 35811015)
- [S-(1,2-dichlorovinyl)cysteine affects the susceptibility to Lipopolysaccharides] which results in increased expression of RARG mRNA (PMID 35811015)
- [S-(1,2-dichlorovinyl)cysteine co-treated with Lipopolysaccharides] results in decreased expression of RARG mRNA (PMID 35811015)
- [S-(1,2-dichlorovinyl)cysteine affects the susceptibility to Lipopolysaccharides] which results in increased expression of RARRES1 mRNA (PMID 35811015)
- [S-(1,2-dichlorovinyl)cysteine affects the susceptibility to Lipopolysaccharides] which results in increased expression of RASA1 mRNA (PMID 35811015)
- [S-(1,2-dichlorovinyl)cysteine co-treated with Lipopolysaccharides] results in decreased expression of RASA1 mRNA (PMID 35811015)
- [S-(1,2-dichlorovinyl)cysteine affects the susceptibility to Lipopolysaccharides] which results in increased expression of RASAL1 mRNA (PMID 35811015)
- [S-(1,2-dichlorovinyl)cysteine co-treated with Lipopolysaccharides] results in decreased expression of RASAL1 mRNA (PMID 35811015)
- [S-(1,2-dichlorovinyl)cysteine affects the susceptibility to Lipopolysaccharides] which results in increased expression of RASAL2-AS1 mRNA (PMID 35811015)
- [S-(1,2-dichlorovinyl)cysteine affects the susceptibility to Lipopolysaccharides] which results in increased expression of RASD2 mRNA (PMID 35811015)
- [S-(1,2-dichlorovinyl)cysteine co-treated with Lipopolysaccharides] results in decreased expression of RASD2 mRNA (PMID 35811015)
- [S-(1,2-dichlorovinyl)cysteine affects the susceptibility to Lipopolysaccharides] which results in increased expression of RASGEF1B mRNA (PMID 35811015)
- [S-(1,2-dichlorovinyl)cysteine co-treated with Lipopolysaccharides] results in decreased expression of RASGEF1C mRNA (PMID 35811015)
- S-(1,2-dichlorovinyl)cysteine inhibits the reaction [Lipopolysaccharides results in increased expression of RASGRP1 mRNA] (PMID 35811015)
- [S-(1,2-dichlorovinyl)cysteine co-treated with Lipopolysaccharides] results in decreased expression of RASGRP3 mRNA (PMID 35811015)
- [S-(1,2-dichlorovinyl)cysteine co-treated with Lipopolysaccharides] results in increased expression of RASL11A mRNA (PMID 35811015)
- S-(1,2-dichlorovinyl)cysteine inhibits the reaction [Lipopolysaccharides results in increased expression of RASL11A mRNA] (PMID 35811015)
- [S-(1,2-dichlorovinyl)cysteine affects the susceptibility to Lipopolysaccharides] which results in increased expression of RASSF10 mRNA (PMID 35811015)
- [S-(1,2-dichlorovinyl)cysteine co-treated with Lipopolysaccharides] results in decreased expression of RASSF10 mRNA (PMID 35811015)
- S-(1,2-dichlorovinyl)cysteine inhibits the reaction [Lipopolysaccharides results in increased expression of RASSF6 mRNA] (PMID 35811015)
- [S-(1,2-dichlorovinyl)cysteine affects the susceptibility to Lipopolysaccharides] which results in increased expression of RASSF7 mRNA (PMID 35811015)
- [S-(1,2-dichlorovinyl)cysteine co-treated with Lipopolysaccharides] results in increased expression of RBM12B-AS1 mRNA (PMID 35811015)
- [S-(1,2-dichlorovinyl)cysteine affects the susceptibility to Lipopolysaccharides] which results in increased expression of RBM17 mRNA (PMID 35811015)
- [S-(1,2-dichlorovinyl)cysteine co-treated with Lipopolysaccharides] results in decreased expression of RBP7 mRNA (PMID 35811015)
- [S-(1,2-dichlorovinyl)cysteine co-treated with Lipopolysaccharides] results in decreased expression of RCAN3 mRNA (PMID 35811015)
- [S-(1,2-dichlorovinyl)cysteine affects the susceptibility to Lipopolysaccharides] which results in increased expression of RCN1 mRNA (PMID 35811015)
- [S-(1,2-dichlorovinyl)cysteine affects the susceptibility to Lipopolysaccharides] which results in increased expression of RCN1P2 mRNA (PMID 35811015)
- [S-(1,2-dichlorovinyl)cysteine affects the susceptibility to Lipopolysaccharides] which results in increased expression of RCOR2 mRNA (PMID 35811015)
- [S-(1,2-dichlorovinyl)cysteine co-treated with Lipopolysaccharides] results in decreased expression of RCOR2 mRNA (PMID 35811015)
- [S-(1,2-dichlorovinyl)cysteine affects the susceptibility to Lipopolysaccharides] which results in increased expression of RDH12 mRNA (PMID 35811015)
- [S-(1,2-dichlorovinyl)cysteine co-treated with Lipopolysaccharides] results in increased expression of RDH12 mRNA (PMID 35811015)
- [S-(1,2-dichlorovinyl)cysteine affects the susceptibility to Lipopolysaccharides] which results in increased expression of REC8 mRNA (PMID 35811015)
- [S-(1,2-dichlorovinyl)cysteine affects the susceptibility to Lipopolysaccharides] which results in increased expression of REL mRNA (PMID 35811015)
- [S-(1,2-dichlorovinyl)cysteine co-treated with Lipopolysaccharides] results in increased expression of REL mRNA (PMID 35811015)
- [S-(1,2-dichlorovinyl)cysteine affects the susceptibility to Lipopolysaccharides] which results in increased expression of RELB mRNA (PMID 35811015)
- [S-(1,2-dichlorovinyl)cysteine co-treated with Lipopolysaccharides] results in increased expression of RELB mRNA (PMID 35811015)
- [S-(1,2-dichlorovinyl)cysteine affects the susceptibility to Lipopolysaccharides] which results in increased expression of REM1 mRNA (PMID 35811015)
- [S-(1,2-dichlorovinyl)cysteine co-treated with Lipopolysaccharides] results in decreased expression of REP15 mRNA (PMID 35811015)
- [S-(1,2-dichlorovinyl)cysteine co-treated with Lipopolysaccharides] results in decreased expression of RET mRNA (PMID 35811015)
- [S-(1,2-dichlorovinyl)cysteine affects the susceptibility to Lipopolysaccharides] which results in increased expression of RETREG1 mRNA (PMID 35811015)
- [S-(1,2-dichlorovinyl)cysteine co-treated with Lipopolysaccharides] results in increased expression of RFFL mRNA (PMID 35811015)
- S-(1,2-dichlorovinyl)cysteine inhibits the reaction [Lipopolysaccharides results in increased expression of RFLNA mRNA] (PMID 35811015)
- [S-(1,2-dichlorovinyl)cysteine affects the susceptibility to Lipopolysaccharides] which results in increased expression of RFTN1 mRNA (PMID 35811015)
- [S-(1,2-dichlorovinyl)cysteine co-treated with Lipopolysaccharides] results in increased expression of RFTN2 mRNA (PMID 35811015)
- [S-(1,2-dichlorovinyl)cysteine affects the susceptibility to Lipopolysaccharides] which results in increased expression of RFX6 mRNA (PMID 35811015)
- [S-(1,2-dichlorovinyl)cysteine co-treated with Lipopolysaccharides] results in increased expression of RFX6 mRNA (PMID 35811015)
- [S-(1,2-dichlorovinyl)cysteine affects the susceptibility to Lipopolysaccharides] which results in increased expression of RGCC mRNA (PMID 35811015)
- [S-(1,2-dichlorovinyl)cysteine affects the susceptibility to Lipopolysaccharides] which results in increased expression of RGPD1 mRNA (PMID 35811015)
- [S-(1,2-dichlorovinyl)cysteine affects the susceptibility to Lipopolysaccharides] which results in increased expression of RGPD2 mRNA (PMID 35811015)
- [S-(1,2-dichlorovinyl)cysteine co-treated with Lipopolysaccharides] results in increased expression of RGPD2 mRNA (PMID 35811015)
- [S-(1,2-dichlorovinyl)cysteine affects the susceptibility to Lipopolysaccharides] which results in increased expression of RGS14 mRNA (PMID 35811015)
- [S-(1,2-dichlorovinyl)cysteine co-treated with Lipopolysaccharides] results in decreased expression of RGS14 mRNA (PMID 35811015)
- S-(1,2-dichlorovinyl)cysteine inhibits the reaction [Lipopolysaccharides results in increased expression of RGS16 mRNA] (PMID 35811015)
- [S-(1,2-dichlorovinyl)cysteine affects the susceptibility to Lipopolysaccharides] which results in increased expression of RGS18 mRNA (PMID 35811015)
- [S-(1,2-dichlorovinyl)cysteine co-treated with Lipopolysaccharides] results in decreased expression of RGS18 mRNA (PMID 35811015)
- [S-(1,2-dichlorovinyl)cysteine co-treated with Lipopolysaccharides] results in decreased expression of RGS19 mRNA (PMID 35811015)
- [S-(1,2-dichlorovinyl)cysteine affects the susceptibility to Lipopolysaccharides] which results in increased expression of RGS20 mRNA (PMID 35811015)
- [S-(1,2-dichlorovinyl)cysteine affects the susceptibility to Lipopolysaccharides] which results in increased expression of RGS4 mRNA (PMID 35811015)
- [S-(1,2-dichlorovinyl)cysteine co-treated with Lipopolysaccharides] results in decreased expression of RGS4 mRNA (PMID 35811015)
- [S-(1,2-dichlorovinyl)cysteine affects the susceptibility to Lipopolysaccharides] which results in increased expression of RGS7BP mRNA (PMID 35811015)
- [S-(1,2-dichlorovinyl)cysteine affects the susceptibility to Lipopolysaccharides] which results in increased expression of RGS9 mRNA (PMID 35811015)
- [S-(1,2-dichlorovinyl)cysteine affects the susceptibility to Lipopolysaccharides] which results in increased expression of RHCG mRNA (PMID 35811015)
- [S-(1,2-dichlorovinyl)cysteine co-treated with Lipopolysaccharides] results in increased expression of RHCG mRNA (PMID 35811015)
- [S-(1,2-dichlorovinyl)cysteine co-treated with Lipopolysaccharides] results in increased expression of RHD mRNA (PMID 35811015)
- [S-(1,2-dichlorovinyl)cysteine affects the susceptibility to Lipopolysaccharides] which results in increased expression of RHOBTB1 mRNA (PMID 35811015)
- [S-(1,2-dichlorovinyl)cysteine co-treated with Lipopolysaccharides] results in decreased expression of RHOBTB1 mRNA (PMID 35811015)
- [S-(1,2-dichlorovinyl)cysteine affects the susceptibility to Lipopolysaccharides] which results in increased expression of RHOBTB2 mRNA (PMID 35811015)
- [S-(1,2-dichlorovinyl)cysteine affects the susceptibility to Lipopolysaccharides] which results in increased expression of RHOF mRNA (PMID 35811015)
- [S-(1,2-dichlorovinyl)cysteine affects the susceptibility to Lipopolysaccharides] which results in increased expression of RHOV mRNA (PMID 35811015)
- S-(1,2-dichlorovinyl)cysteine inhibits the reaction [Lipopolysaccharides results in increased expression of RIGI mRNA] (PMID 35811015)
- [S-(1,2-dichlorovinyl)cysteine affects the susceptibility to Lipopolysaccharides] which results in increased expression of RIMBP3 mRNA (PMID 35811015)
- [S-(1,2-dichlorovinyl)cysteine co-treated with Lipopolysaccharides] results in decreased expression of RIMBP3 mRNA (PMID 35811015)
- [S-(1,2-dichlorovinyl)cysteine affects the susceptibility to Lipopolysaccharides] which results in increased expression of RIMBP3B mRNA (PMID 35811015)
- [S-(1,2-dichlorovinyl)cysteine co-treated with Lipopolysaccharides] results in decreased expression of RIMBP3B mRNA (PMID 35811015)
- [S-(1,2-dichlorovinyl)cysteine affects the susceptibility to Lipopolysaccharides] which results in increased expression of RIMBP3C mRNA (PMID 35811015)
- [S-(1,2-dichlorovinyl)cysteine affects the susceptibility to Lipopolysaccharides] which results in increased expression of RIMKLA mRNA (PMID 35811015)
- [S-(1,2-dichlorovinyl)cysteine affects the susceptibility to Lipopolysaccharides] which results in increased expression of RIMKLB mRNA (PMID 35811015)
- [S-(1,2-dichlorovinyl)cysteine affects the susceptibility to Lipopolysaccharides] which results in increased expression of RIMS1 mRNA (PMID 35811015)
- [S-(1,2-dichlorovinyl)cysteine affects the susceptibility to Lipopolysaccharides] which results in increased expression of RIMS3 mRNA (PMID 35811015)
- S-(1,2-dichlorovinyl)cysteine inhibits the reaction [Lipopolysaccharides results in increased expression of RIMS4 mRNA] (PMID 35811015)
- [S-(1,2-dichlorovinyl)cysteine affects the susceptibility to Lipopolysaccharides] which results in increased expression of RIN1 mRNA (PMID 35811015)
- [S-(1,2-dichlorovinyl)cysteine co-treated with Lipopolysaccharides] results in decreased expression of RIN1 mRNA (PMID 35811015)
- [S-(1,2-dichlorovinyl)cysteine co-treated with Lipopolysaccharides] results in decreased expression of RIN2 mRNA (PMID 35811015)
- [S-(1,2-dichlorovinyl)cysteine affects the susceptibility to Lipopolysaccharides] which results in increased expression of RIPK2 mRNA (PMID 35811015)
- [S-(1,2-dichlorovinyl)cysteine affects the susceptibility to Lipopolysaccharides] which results in increased expression of RIPOR3 mRNA (PMID 35811015)
- [S-(1,2-dichlorovinyl)cysteine co-treated with Lipopolysaccharides] results in decreased expression of RIPOR3 mRNA (PMID 35811015)
- [S-(1,2-dichlorovinyl)cysteine co-treated with Lipopolysaccharides] results in increased expression of RN7SKP203 mRNA (PMID 35811015)
- S-(1,2-dichlorovinyl)cysteine inhibits the reaction [Lipopolysaccharides results in increased expression of RN7SKP26 mRNA] (PMID 35811015)
- [S-(1,2-dichlorovinyl)cysteine affects the susceptibility to Lipopolysaccharides] which results in increased expression of RN7SKP276 mRNA (PMID 35811015)
- [S-(1,2-dichlorovinyl)cysteine co-treated with Lipopolysaccharides] results in decreased expression of RN7SKP276 mRNA (PMID 35811015)
- [S-(1,2-dichlorovinyl)cysteine affects the susceptibility to Lipopolysaccharides] which results in increased expression of RN7SL124P mRNA (PMID 35811015)
- [S-(1,2-dichlorovinyl)cysteine co-treated with Lipopolysaccharides] results in increased expression of RN7SL124P mRNA (PMID 35811015)
- [S-(1,2-dichlorovinyl)cysteine affects the susceptibility to Lipopolysaccharides] which results in increased expression of RN7SL138P mRNA (PMID 35811015)
- S-(1,2-dichlorovinyl)cysteine inhibits the reaction [Lipopolysaccharides results in increased expression of RN7SL326P mRNA] (PMID 35811015)
- [S-(1,2-dichlorovinyl)cysteine affects the susceptibility to Lipopolysaccharides] which results in increased expression of RN7SL32P mRNA (PMID 35811015)
- [S-(1,2-dichlorovinyl)cysteine affects the susceptibility to Lipopolysaccharides] which results in increased expression of RN7SL470P mRNA (PMID 35811015)
- [S-(1,2-dichlorovinyl)cysteine affects the susceptibility to Lipopolysaccharides] which results in increased expression of RN7SL559P mRNA (PMID 35811015)
- [S-(1,2-dichlorovinyl)cysteine affects the susceptibility to Lipopolysaccharides] which results in increased expression of RN7SL751P mRNA (PMID 35811015)
- [S-(1,2-dichlorovinyl)cysteine co-treated with Lipopolysaccharides] results in increased expression of RN7SL751P mRNA (PMID 35811015)
- [S-(1,2-dichlorovinyl)cysteine affects the susceptibility to Lipopolysaccharides] which results in increased expression of RNA5SP268 mRNA (PMID 35811015)
- [S-(1,2-dichlorovinyl)cysteine co-treated with Lipopolysaccharides] results in increased expression of RND1 mRNA (PMID 35811015)
- S-(1,2-dichlorovinyl)cysteine inhibits the reaction [Lipopolysaccharides results in increased expression of RND1 mRNA] (PMID 35811015)
- [S-(1,2-dichlorovinyl)cysteine co-treated with Lipopolysaccharides] results in increased expression of RND2 mRNA (PMID 35811015)
- [S-(1,2-dichlorovinyl)cysteine affects the susceptibility to Lipopolysaccharides] which results in increased expression of RNF125 mRNA (PMID 35811015)
- [S-(1,2-dichlorovinyl)cysteine co-treated with Lipopolysaccharides] results in decreased expression of RNF125 mRNA (PMID 35811015)
- [S-(1,2-dichlorovinyl)cysteine affects the susceptibility to Lipopolysaccharides] which results in increased expression of RNF144A mRNA (PMID 35811015)
- [S-(1,2-dichlorovinyl)cysteine affects the susceptibility to Lipopolysaccharides] which results in increased expression of RNF144B mRNA (PMID 35811015)
- [S-(1,2-dichlorovinyl)cysteine co-treated with Lipopolysaccharides] results in increased expression of RNF144B mRNA (PMID 35811015)
- [S-(1,2-dichlorovinyl)cysteine co-treated with Lipopolysaccharides] results in decreased expression of RNF152 mRNA (PMID 35811015)
- [S-(1,2-dichlorovinyl)cysteine co-treated with Lipopolysaccharides] results in decreased expression of RNF157 mRNA (PMID 35811015)
